Curated chemical-gene interactions, Comparative Toxicogenomics Database
Organism: Homo sapiens

The compound analog results in increased activity of protein:
- CNR1, CNR2 (PMID 29549157)

The compound results in increased activity of protein:
- CNR1, CNR2 (PMID 27421060)

Interactions in context:
- the compound promotes the reaction [ARRB2 protein binds to CNR1 protein] (PMID 31192526)
- the compound promotes the reaction [ARRB2 protein binds to CNR2 protein] (PMID 31192526)
- CES1 protein results in increased metabolism of the compound (PMID 35788413)
- CES2 protein results in increased metabolism of the compound (PMID 35788413)
- the compound analog inhibits the reaction [Rimonabant binds to CNR1 protein] (PMID 29549157)
- the compound analog promotes the reaction [Guanosine 5'-O-(3-Thiotriphosphate) binds to CNR1 protein] (PMID 29549157)
- the compound binds to and results in increased activity of CNR1 protein (PMID 29963207)
- the compound inhibits the reaction [Rimonabant binds to CNR1 protein] (PMID 29549157)
- the compound promotes the reaction [Guanosine 5'-O-(3-Thiotriphosphate) binds to CNR1 protein] (PMID 29549157)
- Pertussis Toxin inhibits the reaction [the compound results in increased activity of CNR1 protein] (PMID 27421060)
- the compound analog inhibits the reaction [3-(2-hydroxy-4-(1,1-dimethylheptyl)phenyl)-4-(3-hydroxypropyl)cyclohexanol binds to CNR2 protein] (PMID 29549157)
- the compound analog promotes the reaction [Guanosine 5'-O-(3-Thiotriphosphate) binds to CNR2 protein] (PMID 29549157)
- the compound binds to and results in increased activity of CNR2 protein (PMID 29963207)
- the compound inhibits the reaction [3-(2-hydroxy-4-(1,1-dimethylheptyl)phenyl)-4-(3-hydroxypropyl)cyclohexanol binds to CNR2 protein] (PMID 29549157)
- the compound promotes the reaction [Guanosine 5'-O-(3-Thiotriphosphate) binds to CNR2 protein] (PMID 29549157)
- Pertussis Toxin inhibits the reaction [the compound results in increased activity of CNR2 protein] (PMID 27421060)

Effects on cell and tissue processes:
- [the compound analog results in increased activity of CNR1 protein] inhibits the reaction [Colforsin results in increased cAMP biosynthetic process], in CHO Cells (PMID 29549157)
- [the compound analog results in increased activity of CNR1 protein] inhibits the reaction [[Colforsin results in increased cAMP biosynthetic process] which results in increased abundance of Cyclic AMP], in CHO Cells (PMID 29549157)
- [the compound results in increased activity of CNR1 protein] inhibits the reaction [Colforsin results in increased cAMP biosynthetic process], in CHO Cells (PMID 29549157)
- [the compound results in increased activity of CNR1 protein] inhibits the reaction [[Colforsin results in increased cAMP biosynthetic process] which results in increased abundance of Cyclic AMP], in CHO Cells (PMID 29549157)
- [the compound results in increased activity of CNR1 protein] which results in increased membrane hyperpolarization, in Neurons, Cell Line, Tumor (PMID 27421060)
- [the compound results in increased activity of CNR2 protein] which results in increased membrane hyperpolarization, in Neurons, Cell Line, Tumor (PMID 27421060)
- Pertussis Toxin inhibits the reaction [[the compound results in increased activity of CNR1 protein] which results in increased membrane hyperpolarization], in Neurons, Cell Line, Tumor (PMID 27421060)
- Pertussis Toxin inhibits the reaction [[the compound results in increased activity of CNR2 protein] which results in increased membrane hyperpolarization], in Neurons, Cell Line, Tumor (PMID 27421060)

Compound: methyl 2-(1-(4-fluorobenzyl)-1H-indazole-3-carboxamido)-3-methylbutanoate (MeSH C000613980)
